An enzyme

## Reaction
(3S)-2,3-epoxy-2,3-dihydrosqualene = cucurbitadienol

## Reactions in KEGG
(S)-2,3-Epoxysqualene <=> Cucurbitadienol (R09688)

## Substrates
(3S)-2,3-epoxy-2,3-dihydrosqualene

## Products
cucurbitadienol

## Pathways
Sesquiterpenoid and triterpenoid biosynthesis (map00909)
Biosynthesis of various alkaloids (map00996)
Biosynthesis of secondary metabolites (map01110)

The enzyme described above: cucurbitadienol synthase
EC 5.4.99.33
Class: Isomerases > Intramolecular transferases > Transferring other groups
Systematic name: (3S)-2,3-epoxy-2,3-dihydrosqualene mutase (cyclizing, cucurbitadienol-forming)
Also called: CPQ (gene name); (S)-2,3-epoxysqualene mutase (cyclizing, cucurbitadienol-forming)

## Orthologs
cucurbitadienol synthase (CPQ, K15812)

## History
EC 5.4.99.33 created 2011

## References
Shibuya M et al. Cucurbitadienol synthase, the first committed enzyme for cucurbitacin biosynthesis, is a distinct enzyme from cycloartenol synthase for phytosterol biosynthesis. Tetrahedron 60:6995-7003 (2004)
